# Free fatty acid receptor 1 (gene FFAR1, UniProt O14842, HMDBP02036, locus 19q13.1); also called G-protein coupled receptor 40

Organism: Homo sapiens
Location: Cell membrane; Multi-pass membrane protein
General function: Involved in G-protein coupled receptor protein signaling pathway
Specific function: Receptor for medium and long chain saturated and unsaturated fatty acids. Binding of the ligand increase intracellular calcium concentration and amplify glucose-stimulated insulin secretion. The activity of this receptor is mediated by G- proteins that activate phospholipase C. Seems to act through a G(q) and G(i)-mediated pathway
Domains: 7tm_1 (PF00001)

## Associated metabolites
Calcium; Eicosapentaenoic acid (PMID 16214394)

## Gene Ontology
Component: membrane part; intrinsic to membrane; integral to membrane; cell part
Process: signaling; signaling pathway; cell surface receptor linked signaling pathway; g-protein coupled receptor protein signaling pathway

## References
PMID 15489334, PMID 9344866, PMID 12496284, PMID 16289108